Candidate Homo sapiens genes, from OCR of the figure and alias matching: CDO1, PHGDH, UGDH, ME1, MAL, FAS, CIT, IDH1, MAT2A

Caption: The role of NRF2 in regulation of cancer cell metabolism. NRF2, activated through canonical or noncanonical pathways, regulates carbon utilization. Glycolytic flux at the level of G6P is driven toward UDP-Glc and glucoronate synthesis, as well as toward the PPP cycle, to support the synthesis of ribose and NADPH. Glycolytic flux supports Ser and Gly synthesis by upregulating PHGDH. Glutathione synthesis is supported by cystine import and glycine synthesis. Cystine import is connected to glutamate export by Xc− transporter. Fatty acid synthesis and fatty acid oxidation (β-ox) are both regulated by NRF2. NRF2 also regulates synthesis of polyamines by regulation of MAT2A expression. Pathways upregulated by NRF2 signaling are designated by red arrows. G6P, glucose-6-phosphate; Gly, glycine; PPP, pentose-phosphate pathway; Ser, serine; UDP-Glc, UDP-glucose. Color images are available online.
Paper: Nuclear Factor Erythroid 2-Related Factor 2 in Regulating Cancer Metabolism. Katarína Smolková, et al. Antioxid Redox Signal.  November 1, 2020;33(13):966-997. PMC7533893, FIG. 6
Pathway figure: NRF2 in regulation of cancer cell metabolism
